Creatine kinase M-type (gene CKM, UniProt Q9XSC6, BMDBP00258)

Organism: Bos taurus
Type: enzyme
EC: 2.7.3.2
General function: Involved in ATP binding
Specific function: Reversibly catalyzes the transfer of phosphate between ATP and various phosphogens (e.g. creatine phosphate). Creatine kinase isoenzymes play a central role in energy transduction in tissues with large, fluctuating energy demands, such as skeletal muscle, heart, brain and spermatozoa (By similarity).

Associated metabolites
Creatine; ADP; Phosphocreatine